MNXR129274: reaction in the MetaNetX namespace

Reaction: S-adenosyl-L-methionine + prephenate = carboxy-S-adenosyl-L-methionine + 3-phenylpyruvate + H2O
Mass and charge balanced.
Compounds:
- S-adenosyl-L-methionine (MNXM1363767; chebi:59789), C15H23N6O5S, charge 1, SMILES C[S+](CC[C@H]([NH3+])C(=O)[O-])C[C@H]1O[C@@H](N2C=NC3=C2N=CN=C3N)[C@H](O)[C@@H]1O
- prephenate (MNXM737312; chebi:29934), C10H8O6, charge -2, SMILES O=C([O-])C(=O)C[C@]1(C(=O)[O-])C=C[C@@H](O)C=C1
- carboxy-S-adenosyl-L-methionine (MNXM148125; chebi:134278), C16H22N6O7S, charge 0, SMILES NC1=NC=NC2=C1N=CN2[C@@H]1O[C@H](C[S+](CC[C@H]([NH3+])C(=O)[O-])CC(=O)[O-])[C@@H](O)[C@H]1O
- 3-phenylpyruvate (MNXM730221; chebi:18005), C9H7O3, charge -1, SMILES O=C([O-])C(=O)CC1=CC=CC=C1
- H2O (WATER; mnx:WATER), H2O, charge 0, SMILES [H]O[H]

The same reaction in each source database:
- MetaCyc RXN0-7066: S-adenosyl-L-methionine + prephenate => 3-phenyl-2-oxopropanoate + S-adenosyl-S-carboxymethyl-L-homocysteine + H2O
- Rhea 51692: prephenate + S-adenosyl-L-methionine = carboxy-S-adenosyl-L-methionine + 3-phenylpyruvate + H2O
- ModelSEED rxn40807: S-Adenosyl-L-methionine + Prephenate = H2O + Phenylpyruvate + Cx-SAM
